MNXR175222: PtTPS-LAS

Reaction: diphosphate + ent-abieta-8(14),12-diene = ent-copalyl diphosphate
Mass and charge balanced.
EC numbers: 4.2.3.32 (levopimaradiene synthase)

The same reaction in each source database:
- ModelSEED rxn18957 (PtTPS-LAS; 4.2.3.32-RXN.c; LPS; ent-copalyl-diphosphate diphosphate-lyase [ent-abieta-8(14),12-diene-forming]; levopimaradiene synthase): Copalyl diphosphate = PPi + H+ + ent-abieta-8(14),12-diene
